Pathway: 3-deoxy-D-manno-octulosonate biosynthesis
Organism: Geotalea uraniireducens (strain Rf4) (Geobacter uraniireducens)

Class: Carbohydrate biosynthesis

Sub-pathway: 3-deoxy-D-manno-octulosonate from D-ribulose 5-phosphate
Step 2 of 3: 2-dehydro-3-deoxyphosphooctonate aldolase, gene kdsA (Gura_2978), UniProt A5G5T2, EC 2.5.1.55
  D-arabinose 5-phosphate + phosphoenolpyruvate + H2O = 3-deoxy-alpha-D-manno-2-octulosonate-8-phosphate + phosphate [RHEA:14053]
  Location: Cytoplasm
  Evidence for the pathway: by sequence model
